Receptor: Alk
Organism: Mus musculus
Protein name: ALK tyrosine kinase receptor

Ligands in cell-cell communication lists:
Ptn (Pleiotrophin): listed by Baccin 2020, Cain 2020, CellChatDB v2, CellTalkDB, ConnectomeDB2025, Ding 2016, LIANA mouse consensus, NicheNet v1, OmniPath ligrecextra, Skelly 2018, Yuzwa 2016; PTN signalling; secreted signaling; inferred from the human pair; predicted; stimulation; GrowthFactor; secreted ligand; curators' verdict: not expressed; PMID 28356350, 25620911, 19633684, 17681947, 19833155, 11278720, 1848244, 16713569, 23331499
Mdk (Midkine): listed by Baccin 2020, Cain 2020, CellChatDB v2, CellTalkDB, ConnectomeDB2025, LIANA mouse consensus, NicheNet v1, OmniPath ligrecextra, Skelly 2018, Yuzwa 2016; MK signalling; secreted signaling; inferred from the human pair; stimulation; GrowthFactor; secreted ligand; curators' verdict: not expressed; PMID 19459784, 24125182, 12122009, 23331499
Alkal1 (ALK and LTK ligand 1): listed by CellTalkDB, ConnectomeDB2025; inferred from the human pair; PMID 26630010, 34646012
Alkal2 (ALK and LTK ligand 2): listed by CellTalkDB, ConnectomeDB2025; inferred from the human pair; PMID 26630010, 34646012
Insl6 (Insulin-like peptide INSL6): listed by NicheNet v1, Yuzwa 2016; predicted
Vcl (Vinculin): listed by CellTalkDB, LIANA mouse consensus; PMID 21213368
Bmp10 (Bone morphogenetic protein 10): listed by CellTalkDB; PMID 24053899
Gdf2 (Growth/differentiation factor 2): listed by CellTalkDB; PMID 15851468, 24053899
Insl3 (Insulin-like 3): listed by NicheNet v1; predicted
Pik3cb (Phosphatidylinositol 4,5-bisphosphate 3-kinase catalytic subunit beta isoform): listed by NicheNet v1; predicted